Foxo3 (MGI:MGI:1890081)
GO-CAM causal activity model. Organism: Mus musculus.

Annotated activities:
- Foxo3 has DNA binding [direct assay: PMID 14966295]
- Foxo3 has DNA-binding transcription factor activity [sequence orthology: GO_REF:0000008]
- Foxo3 has DNA-binding transcription repressor activity, RNA polymerase II-specific; input Aspm; occurs in neuroblast (sensu Vertebrata) [genetic interaction: PMID 19896444]
- Foxo3 acts causally upstream of or within regulation of neural precursor cell proliferation (occurs in neuroblast (sensu Vertebrata) (part of brain subventricular zone)) [genetic interaction: PMID 19896444]
- Foxo3 acts causally upstream of or within glucose homeostasis [mutant phenotype: PMID 12855809]
- Foxo3 acts causally upstream of or within regulation of reactive oxygen species metabolic process (occurs in neuroblast (sensu Vertebrata)) [genetic interaction: PMID 19896444]
- Foxo3 acts causally upstream of or within neuronal stem cell population maintenance (occurs in brain subventricular zone) [genetic interaction: PMID 19896444, PMID 24483844]
- Foxo3 acts causally upstream of or within antral ovarian follicle growth [mutant phenotype: PMID 14978268]
- Foxo3 acts causally upstream of or within oocyte maturation [mutant phenotype: PMID 12855809]
- Foxo3 acts causally upstream of or within cellular response to oxidative stress (occurs in brain; occurs in neural stem cell) [genetic interaction: PMID 24483844]
- Foxo3 acts causally upstream of or within initiation of primordial ovarian follicle growth [mutant phenotype: PMID 12855809]
- Foxo3 acts causally upstream of or within DNA damage response, signal transduction by p53 class mediator [direct assay: PMID 15383658]
- Foxo3 acts causally upstream of or within brain morphogenesis [genetic interaction: PMID 24483844]
- Foxo3 acts causally upstream of or within extrinsic apoptotic signaling pathway in absence of ligand [genetic interaction: PMID 12431371]
- Foxo3 acts causally upstream of or within neuronal stem cell population maintenance (occurs in brain ventricular layer) [genetic interaction: PMID 24483844]
- Foxo3 acts causally upstream of or within positive regulation of DNA-templated transcription [direct assay: PMID 12048180]
- Foxo3 acts causally upstream of or within negative regulation of canonical Wnt signaling pathway (occurs in neuroblast (sensu Vertebrata)) [genetic interaction: PMID 19896444]
- Foxo3 acts causally upstream of or within regulation of DNA-templated transcription [direct assay: PMID 12930811]
- Foxo3 acts causally upstream of or within ovulation from ovarian follicle [mutant phenotype: PMID 12855809]
- Foxo3 acts causally upstream of or within positive regulation of erythrocyte differentiation [sequence orthology: GO_REF:0000008]
- Foxo3 acts causally upstream of or within positive regulation of transcription by RNA polymerase II [sequence orthology: GO_REF:0000008]
- Foxo3 has sequence-specific DNA binding [direct assay: PMID 11353388]
Other statements:
- Foxo3 (located in cytoplasm) [direct assay: PMID 14966295]
- Foxo3 (located in membrane) [direct assay: PMID 15383658]
- Foxo3 (located in nucleus) [sequence orthology: PMID 25327288]
- neuroblast (sensu Vertebrata)